A biochemical reaction

## Equation
ATP + Pyridoxal <=> ADP + Pyridoxal phosphate

## Compounds
- ATP (C00002, C10H16N5O13P3)
- ADP (C00008, C10H15N5O10P2)
- Pyridoxal phosphate (C00018, C8H10NO6P)
- Pyridoxal (C00250, C8H9NO3)

## Substrate-product pairs
- ATP / ADP (RC00002)
- Pyridoxal phosphate / Pyridoxal (RC00017)

## Pathways
- Vitamin B6 metabolism (map00750)
- Biosynthesis of cofactors (map01240)

Name of this reaction: ATP:pyridoxal 5'-phosphotransferase
KEGG reaction R00174

## Enzymes
- pyridoxal kinase (EC 2.7.1.35)

## Orthologs
- pyridoxine kinase (pdxK, pdxY, K00868): human PDXK; budding yeast BUD16, BUD17; Arabidopsis SOS4; E. coli pdxY, pdxK

## Cross-references
- RHEA: 10227
